Cfp: innate immunity interactions
Curated in InnateDB. Organism: Mus musculus.

Hepacam (GlialCAM) physically associates with Cfp (Properdin) (physical association). unspecified method, PMID 18203261